Organism: Homo sapiens

Complexes listed under this subunit:
1. [this subunit] x6 [PDB; PDB:4ixv, PDB:9frv, PDB:1pq3, PDB:4ie3, PDB:8rfa, PDB:4i06, PDB:6q39, PDB:8rgf]

Subunit: ARG2